MNXR176972: RXN-7631.c

Reaction: 4-coumaroyl-3',4'-dihydroxyphenyllactate + H(+) + O2 + NADPH = NADP(+) + (R)-rosmarinate + H2O
Mass and charge balanced.
Compounds:
- 4-coumaroyl-3',4'-dihydroxyphenyllactate (MNXM10183; metacycM:CPD-6978), C18H15O7, charge -1, SMILES O=C(/C=C/C1=CC=C(O)C=C1)O[C@H](CC1=CC(O)=C(O)C=C1)C(=O)[O-]
- H(+) (MNXM1; mnx:PROTON), H, charge 1, SMILES [H+]
- O2 (MNXM735438; chebi:15379), O2, charge 0, SMILES O=O
- NADPH (MNXM738702; chebi:57783), C21H26N7O17P3, charge -4, SMILES NC(=O)C1=CN([C@@H]2O[C@H](COP(=O)([O-])OP(=O)([O-])OC[C@H]3O[C@@H](N4C=NC5=C4N=CN=C5N)[C@H](OP(=O)([O-])[O-])[C@@H]3O)[C@@H](O)[C@H]2O)C=CC1
- NADP(+) (MNXM5; chebi:58349), C21H25N7O17P3, charge -3, SMILES NC(=O)C1=CC=C[N+]([C@@H]2O[C@H](COP(=O)([O-])OP(=O)([O-])OC[C@H]3O[C@@H](N4C=NC5=C4N=CN=C5N)[C@H](OP(=O)([O-])[O-])[C@@H]3O)[C@@H](O)[C@H]2O)=C1
- (R)-rosmarinate (MNXM731509; chebi:71493), C18H15O8, charge -1, SMILES O=C(/C=C/C1=CC=C(O)C(O)=C1)O[C@H](CC1=CC(O)=C(O)C=C1)C(=O)[O-]
- H2O (WATER; mnx:WATER), H2O, charge 0, SMILES [H]O[H]

The same reaction in each source database:
- ModelSEED rxn24340 (RXN-7631.c): NADPH + O2 + H+ + 4-coumaroyl-3',4'-dihydroxyphenyllactate = H2O + NADP + Rosmarinate
